pozanicline
organism not stated, Comparative Toxicogenomics Database, MeSH C108326

Interactions in context:
- pozanicline binds to and results in increased activity of [CHRNA4 protein binds to CHRNB2 protein] (PMID 18385335, 21156272, 21748252)
